Regulon: anr regulon
Organism: Pseudomonas aeruginosa PAO1
Source: Abasy Atlas
Regulator gene: PA1544, transcriptional regulator Anr

Activated targets (41):
- narK2 (PA3876), nitrite extrusion protein 2: strong evidence
- narK1 (PA3877), nitrite extrusion protein 1: strong evidence
- nirQ (PA0520), regulatory protein NirQ: strong evidence
- narX (PA3878), two-component sensor NarX: strong evidence
- nirS (PA0519), nitrite reductase: strong evidence
- norC (PA0523), nitric-oxide reductase subunit C: strong evidence
- narL (PA3879), transcriptional regulator NarL: strong evidence
- narI (PA3872), respiratory nitrate reductase subunit gamma: strong evidence
- narH (PA3874), respiratory nitrate reductase subunit beta: strong evidence
- anr (PA1544), transcriptional regulator Anr: strong evidence
- narJ (PA3873), respiratory nitrate reductase subunit delta: strong evidence
- narG (PA3875), respiratory nitrate reductase subunit alpha: strong evidence
- PA0521, cytochrome C oxidase subunit: strong evidence
- ccoO2 (PA1556), cbb3-type cytochrome C oxidase subunit II: strong evidence
- PA1746, hypothetical protein: strong evidence
- dnr (PA0527), transcriptional regulator Dnr: strong evidence
- hcnA (PA2193), hydrogen cyanide synthase HcnA: strong evidence
- hcnC (PA2195), hydrogen cyanide synthase HcnC: strong evidence
- hcnB (PA2194), hydrogen cyanide synthase HcnB: strong evidence
- ccoP2 (PA1555), cytochrome C oxidase cbb3-type subunit CcoP: strong evidence
- PA4352, hypothetical protein: strong evidence
- prfA (PA4665), peptide chain release factor 1: strong evidence
- PA0522, hypothetical protein: strong evidence
- oprE (PA0291), anaerobically-induced outer membrane porin OprE: strong evidence
- PA3305.1, PhrS: strong evidence
- PA1571, hypothetical protein: strong evidence
- ccmB (PA1476), heme exporter protein CcmB: strong evidence
- ccoN2 (PA1557), cbb3-type cytochrome C oxidase subunit I: strong evidence
- glpT (PA5235), sn-glycerol-3-phosphate transporter: strong evidence
- aer (PA1561), aerotaxis receptor Aer: strong evidence
- hemN (PA1546), coproporphyrinogen III oxidase: strong evidence
- norB (PA0524), nitric-oxide reductase subunit B: strong evidence
- hemA (PA4666), glutamyl-tRNA reductase: strong evidence
- hemF (PA0024), coproporphyrinogen III oxidase: strong evidence
- arcD (PA5170), arginine/ornithine antiporter: strong evidence
- ccoQ2 (PA1555.1), cytochrome C oxidase cbb3-type subunit CcoQ: strong evidence
- arcA (PA5171), arginine deiminase: strong evidence
- arcB (PA5172), ornithine carbamoyltransferase: strong evidence
- arcC (PA5173), carbamate kinase: strong evidence
- azu (PA4922), azurin: strong evidence
- aroE (PA0025), shikimate 5-dehydrogenase: strong evidence

Repressed targets (6):
- plcH (PA0844), hemolytic phospholipase C: strong evidence
- adhA (PA5427), alcohol dehydrogenase: strong evidence
- cioA (PA3930), cyanide insensitive terminal oxidase: strong evidence
- cioB (PA3929), cyanide insensitive terminal oxidase: strong evidence
- coxB (PA0105), cytochrome C oxidase subunit II: strong evidence
- coxA (PA0106), cytochrome C oxidase subunit I: strong evidence

Targets with both effects (3):
- murI (PA4662), glutamate racemase: strong evidence
- prmC (PA4664), methyl transferase: strong evidence
- moeB (PA4663), molybdopterin biosynthesis protein MoeB: strong evidence

Targets with no stated sign (3):
- PA2896, RNA polymerase sigma factor: strong evidence
- PA1300, ECF subfamily sigma-70 factor: strong evidence
- PA3899, RNA polymerase sigma factor: strong evidence
